Phorbol 12,13-Dibutyrate
Cavia porcellus, Comparative Toxicogenomics Database, MeSH D015240

Phorbol 12,13-Dibutyrate results in decreased activity of protein:
- CXCL1 (PMID 9430702)
